EBNA1
Type: protein
Organism: Human herpesvirus 4 strain B95-8
Identifier: P03211
Protein name: Epstein-Barr nuclear antigen 1

Curated causal relations that act on it:
- NfKb-p65/p50 (complex: NFKB1, RELA) increases the expression of EBNA1 (Epstein-Barr nuclear antigen 1, Human herpesvirus 4 strain B95-8) by transcriptional regulation.
  Evidence (PMID 29659505; Homo sapiens): We found that EBV-encoded Qp-EBNA1 can be upregulated by NF-κB, while EBNA1 protein expression has been shown to negatively regulate NF-κB activation by inhibiting IKKα/β phosphorylation